GPAT4 (1-acylglycerol-3-phosphate O-acyltransferase 6 (lysophosphatidic acid acyltransferase, zeta))
Signalling relations curated in SPIKE. Organism: Homo sapiens.

- Interacts with: GFI1B (Y2H) [PMID 16713569, 17145710]